Short-chain fatty acids transporter (atoE, b2223, UniProt P76460)

Organism: Escherichia coli K-12 MG1655
Location: Cell inner membrane; Multi-pass membrane protein
General function: Lipid transport and metabolism
Specific function: Responsible for the intake of short-chain fatty acids

Metabolites
(S)-Hydroxyhexanoyl-CoA; Acetic acid; Acetoacetic acid; Butyric acid; Formic acid; Glyoxylic acid; Hexanoate (N-C6:0); Hydrogen ion; Isovaleric acid; Propionic acid

References
PMID 9278503, PMID 15919996, PMID 16738553, PMID 9097040